tropane alkaloids biosynthesis

Organisms with evidence: Datura stramonium, Atropa belladonna, Hyoscyamus albus, Hyoscyamus niger, Anisodus acutangulus
Source: PlantCyc 17.0

Identifier: PWY-5317
Pathway class: Tropane Alkaloid Biosynthesis
Part of: superpathway of hyoscyamine (atropine) and scopolamine biosynthesis
Linked pathways: tropinone -> calystegine biosynthesis; 1-methylpyrrolinium -> 1-methylpyrrolinium biosynthesis
Expected taxonomic range: Solanaceae
References: PMID 16653065, 10635114, 2033047, 12193016, 8415746

Summary:
Tropane alkaloids are found mostly in solanaceae. They include medicinal alkaloids hyoscyamine and scopolamine that act on mammalian nervous systems. The alkaloids have very complex structures. No total chemical synthesis is commercially feasible as of today. The commercial sources of the alkaloids are plants in the genera of Duboisia, Scopolia and Datura. The biosynthetic sequence from the central intermediate N-methyl-delta1-pyrrolium cation to scopolamine is not completely clear. Hygrin is thought to be converted to tropinone via unknown step(s). There are two tropinone reductases which catalyze the stereo-specific reduction of tropinone and give rise to separate alkaloid groups[PMID 16653065]. The medicinal alkaloids hyoscyamine and scopolamine are derived from tropine, a product of tropinone reductase I (TR-I). Calystegines, non-medicinal nortropane alkaloids, are derived from pseudotropine, a product of tropinone reductase II (TR-II). Tropine then condenses with phenylalanine derived tropic acid to form littorine[PMID 12193016], which was shown a direct precursor of hyoscyamine. Hyoscyamine is converted to scopolamine via 6-hydroxyhyoscyamine. Enzymes catalyzing different steps of scopolamine biosynthesis, specifically, the tropinone reductase and hyoscyamine 6-hydroxylase, were detected in different cell types of tropane alkaloid accumulating plant roots. It suggests that the pathway intermediates transport crossing different cell types[PMID 10635114].

Reaction steps:
1. 1-methylpyrrolinium + malonyl-CoA + H2O + H+ => 4-(1-methyl-2-pyrrolidinyl)-3-oxobutanoate + coenzyme A + CO2 (EC 2.3.1; RXN-22717)
   no enzyme is linked to this step in the database
2. 4-(1-methyl-2-pyrrolidinyl)-3-oxobutanoate + dioxygen + a reduced [NADPH-hemoprotein reductase] + H+ => tropinone + CO2 + an oxidized [NADPH-hemoprotein reductase] + H2O (EC 1.14.13; RXN-22718)
   no enzyme is linked to this step in the database
3. NADPH + tropinone + H+ <=> NADP+ + tropine (EC 1.1.1.206; TROPINE-DEHYDROGENASE-RXN)
   enzyme: tropinone reductase (TR-I) [Hyoscyamus niger], gene not recorded; inhibited by p-chloromercuribenzoate, Hg2+, diethylpyrocarbonate, Cu2+; evidence: PMID 16653065, 15642710. Note: There are two tropinone reductases which catalyze the stereo-specific reduction of tropinone and give rise to separate alkaloid groups. The medicinal alkaloids hyoscyamine and scopolamine are derived from tropine, a product of tropinone reductase I (TR-I). Calystegines, non-medicinal alkaloids, are derived from pseudotropine, a product of tropinone reductase II (TR-II). TR-I and TR-II may co-exist in a plant. Their activities do not correlate with the level of alkaloid products accumulated in Hyoscyamus niger, indicating TR-I and TR-II are not rate-limiting reactions. Yet in another report, in-vivo over-expression of TRI or TRII in A. belladonna root cultures enhanced tropine or pseudotropine content, respectively, as well as their derived alkaloids. [16653065] TR-I and TR-II have been purified from Hyoscyamus niger. TR-I is likely a homotetramer. TR-II is either a homotrimer or a homotetramer. Both enzymes show relatively broad substrate specificities. TR-II has a much higher affinity for the substrate tropinone than TR-I.
   enzyme: tropinone reductase [Datura stramonium], encoded by TR-I; evidence: PMID 8415746. Note: A cDNA clone was isolated from hairy root clone of Datura stramonium. The cDNA was recombinantly expressed in E.coli and the molecular weight of the protein was determined at 29.6 kDa. The protein was shown to catalyze the conversion of tropinone to tropine.
4. tropine + (R)-3-(phenyl)lactate glucoside => littorine + D-glucopyranose (EC 2.3.1.185; RXN-8254)
   enzyme: tropine acyltransferase [Datura stramonium], gene not recorded; evidence: PMID 1959620. Note: An enzyme preparation from roots of Datura stramonium was analyzed for acyltransferase activity. This enzyme acetylates tropine using acetyl coenzyme A. The enzyme was purified to homogeniety by ammonium sulfate precipitation and anion exchange chromatography.
5. littorine => (S)-atropine (RXN-8255)
   enzyme: littorine mutase [Hyoscyamus niger], encoded by CYP80F1; evidence: PMID 16720272. Note: A cDNA clone was isolated from H niger leaves and cultured roots. The cDNA was recombinantly expressed in tobacco hairy roots as well as yeast. the molecular weight of the protein was determined at 58.6 kDa. By using virus-induced gene silencing the enzyme was shown to be a cytochrome P450. The protein was shown to catalyze the oxidation of (R)-littorine with rearrangement to form hyoscyamine.
6. (S)-atropine + 2-oxoglutarate + dioxygen => (6S)-hydroxyhyoscyamine + succinate + CO2 (EC 1.14.11.11; HYOSCYAMINE-6-DIOXYGENASE-RXN)
   enzyme: hyoscyamine 6β-hydroxylase [Hyoscyamus niger], encoded by H6H; evidence: PMID 2033047, 1999440. Note: Hyoscyamine 6-hydroxylase is a 2-oxoglutarate-dependent dioxygenase. A cDNA clone has been isolated from Hyoscyamus niger. Antibodies of the purified enzyme only detected the protein in roots, specifically in the pericycle cells of young roots.
7. (6S)-hydroxyhyoscyamine + 2-oxoglutarate + dioxygen => H+ + scopolamine + succinate + CO2 + H2O (EC 1.14.20.13; 6-BETA-HYDROXYHYOSCYAMINE-EPOXIDASE-RXN)
   enzyme: hyoscyamine 6 β-hydroxylase [Atropa belladonna], encoded by H6H; evidence: PMID 10394953. Note: An enzyme fraction rich in hyoscyamine 6beta-hydroxylase was extracted and purified from Atropa belladonna tissues. The enzyme is detected in all parts of the plants, in situ hybridization studies revealed that it is specifically produced in root pericycle cells, tapetum and pollen mother cells. This enzyme catalyzes the conversion of hyoscyamine to scopolamine.
   enzyme: hyoscyamine 6β-hydroxylase [Anisodus acutangulus], encoded by aah6h; evidence: PMID 17927905. Note: A cDNA clone was isolated from Anisodus acutangulus roots. The full length cDNA was obtained based on the sequence of 3' and 5' RACE products, amplified and used for characterization. The molecular weight of the protein was determined at 38.7. The protein was shown to catalyze the last committed step in scopolamine biosynthesis. H6H catalyzes both the hydroxylation of hyoscyamine and the epoxidation of 6 β-hydroxyhyoscyamine to genrate scopolamine.
8. 3-(4-hydroxyphenyl)pyruvate + L-phenylalanine <=> L-tyrosine + 3-phenyl-2-oxopropanoate (EC 2.6.1.57; RXN-15200)
   enzyme: tyrosine:phenylpyruvate aminotransferase [Petunia x hybrida], encoded by PPY-AT; evidence: PMID 24270997. Note: The aromatic amino acid transferase of Cucumis melo (ArAT1) was used as matrix for a tBlastn search in a Petunia RNA-seq database to identify a potential corresponding aromatic amino acid transferase in Petunia x hybrida. The gene identified, i.e. PPY-AT was shown to encode a cytosolic phenylpyruvate aminotransferase. The phenylpyruvate aminotransferase was cloned, recombinantly expressed in E. coli and purified to homogeneity. The kinetic parameters of the enzyme in vitro showed a clear preference of L-tyrosine as amino donor and 2-oxo-3-phenylpropanoate as substrate converting the latter to L-phenylalanine under release of 4-hydroxyphenylpyruvate. However, the petunia phenylpyruvate aminotransferase could also use L-glutamate but with clearly less efficiency. The PPY-AT also catalyzed the reverse reaction preferring L-phenylalanine and 4-hydroxyphenylpyruvate yielding 2-oxo-3-phenylpropanoate and releasing L-tyrosine in the process and also accepted with lower catalytic efficiency 2-oxoglutarate as co-substrate which resulted in the formation of 2-oxo-3-phenylpropanoate and L-glutamate. The molecular function of PPY-AT was demonstrated in vivo utilizing RNAi transgenic lines of Petunia with down regulated key enzymes in the arogenate pathway. The RNAi lines suppressed in ADT1 (arogenate dehydratase) and PPA-AT (prephenate aminotransferase) could be rescued indicating an alternative phenylalanine pathway originating from prephenate. In addition feeding of 15N labeled L-tyrosine to Petunia petals recovered the label in L-phenylalanine in RNAi ADT1 PPA-AT plants. Down-regulating and overexpressing PPY-AT lead to a simultaneous decrease or increase of the L-phenylalanine level and depletion of L-tyrosine resulted in equal reduction of L-phenylalanine. Utilizing green fluorescent protein (GFP) reporter constructs and confocal microscopy PPY-AT was localized exclusively to the cytosol. PPY-AT was expressed in a rhythmic pattern peaking every 15 hours which coincided with L-phenylalanine levels and L-phenylalanine-derived volatiles in Petunia flowers.
   enzyme: tyrosine:phenylpyruvate aminotransferase [Cucumis melo], encoded by ArAT1; evidence: PMID 20065117, 24270997. Note: The aromatic amino acid transferase of Cucumis melo (ArAT1) was identified mining the melon EST database for sequence similarities to tyrosine transaminases. The gene was cloned and expressed in E. coli and shown to be involved in the formation of L-phenylalanine-derived volatiles in melon. The gene ArAT1 was cloned, recombinantly expressed and partially purified in E. coli and shown to encode a cytosolic phenylpyruvate aminotransferase. The kinetic parameters of the enzyme in vitro showed a clear preference of L-tyrosine as amino donor and 2-oxo-3-phenylpropanoate as substrate converting the latter to L-phenylalanine under release of 4-hydroxyphenylpyruvate. The melon phenylpyruvate aminotransferase could also use L-glutamate but with clearly less efficiency. The ArAT1 also catalyzed the reverse reaction preferring L-phenylalanine and 4-hydroxyphenylpyruvate yielding 2-oxo-3-phenylpropanoate and releasing L-tyrosine in the process and also accepted with lower catalytic efficiency 2-oxoglutarate as co-substrate which resulted in the formation of 2-oxo-3-phenylpropanoate and L-glutamate.
9. 3-phenyl-2-oxopropanoate + NADH + H+ => (R)-3-(phenyl)lactate + NAD+ (EC 1.1.1.110; RXN-10816)
   no enzyme is linked to this step in the database
10. UDP-α-D-glucose + (R)-3-(phenyl)lactate => (R)-3-(phenyl)lactate glucoside + UDP (EC 2.4.1; RXN-22720)
   no enzyme is linked to this step in the database
11. 4-(1-methyl-2-pyrrolidinyl)-3-oxobutanoate + H+ => hygrine + CO2 (RXN-22716)
   no enzyme is linked to this step in the database
   follows step 1

Genes (6): TR-I, CYP80F1, H6H, aah6h, PPY-AT, ArAT1
